Organism: Homo sapiens
Source: miRTarBase
Content: experimentally tested microRNA to target interactions; genes are those of the organism named

Weak evidence from HITS-CLIP, PMID 19536157 (4):
- ABCG8 (ATP binding cassette subfamily G member 8)
- NPBWR1 (neuropeptides B and W receptor 1)
- SOX5 (SRY-box transcription factor 5)
- TNFRSF13C (TNF receptor superfamily member 13C)

Weak evidence from HITS-CLIP, PMID 23313552 (2):
- PAX4 (paired box 4)
- HJURP (Holliday junction recognition protein)

Weak evidence from HITS-CLIP, PMID 23824327 (8):
AFF2, LIN52, CRIM1, FAM163A, CEACAM5, MED13, SLC67A1-AS, EHD2

Weak evidence from HITS-CLIP, PMID 24906430 (3):
- SMCO4 (single-pass membrane protein with coiled-coil domains 4)
- SLFN5 (schlafen family member 5)
- TMPPE (transmembrane protein with metallophosphoesterase domain)

Weak evidence from HITS-CLIP, PMID 27418678 (8):
TLR5 UBE2E3 SSX5 SMAD4 KIAA0232 C17orf75 ZRANB1 SCN1A

Weak evidence from PAR-CLIP, PMID 22012620 (1):
- PDE4C (phosphodiesterase 4C)

Weak evidence from PAR-CLIP, PMID 22100165 (1):
- JUN (Jun proto-oncogene, AP-1 transcription factor subunit)

Weak evidence from PAR-CLIP, PMID 23446348 (2):
- PSD4 (pleckstrin and Sec7 domain containing 4)
- SNAP47 (synaptosome associated protein 47)

Weak evidence from PAR-CLIP, PMID 26701625 (1):
CALM3

microRNA: hsa-miR-4783-5p
